# GRIN2D
Type: protein
Organism: Homo sapiens
Identifier: O15399
Protein name: Glutamate receptor ionotropic, NMDA 2D

Curated causal relations that act on it:
- NEDD4 (E3 ubiquitin-protein ligase NEDD4) down-regulates the activity of GRIN2D by ubiquitination.
  Evidence (PMID 23639431; Homo sapiens): Nedd4 coexpression with GluN2D enhances GluN2D ubiquitination and reduces GluN1/GluN2D NMDA receptor responses. This suggests that Nedd4 association reduces GluN2D function, mostly likely by promoting GluN2D ubiquitination and internalization.